One subsystem of Sco-GEM, a genome-scale metabolic model of Streptomyces coelicolor A3(2): 6 reactions and 10 genes.
The model file names no subsystems; reactions are grouped by the subsystem or pathway that their identifiers have in BiGG, VMH, KEGG or MetaCyc, so a group may be only a fragment of its pathway.

1. N-acetylneuraminate synthase, EC 2.5.1.56
   N-acetyl-D-mannosamine + H2O + Phosphoenolpyruvate -> N-acetyl-beta-neuraminate + Phosphate  (cytoplasm)
   Genes: G_SCO4881 [SCO4881]
   Rhea 19273; KEGG R01804; MetaNetX MNXR95297, MNXR116074

2. cytidine 5'-monophosphate N-acetylneuraminate synthetase, EC 2.7.7.43
   N-acetyl-beta-neuraminate + CTP -> CMP-N-acetyl-beta-neuraminate + Diphosphate  (cytoplasm)
   Genes: G_SCO4880 [SCO4880]
   KEGG R01117; MetaNetX MNXR123098, MNXR95295

3. CDP-4-dehydro-3,6-dideoxy-D-glucose:NAD+ 3-oxydoreductase, EC 1.17.1.1
   CDP-4-dehydro-6-deoxy-D-glucose + H+ + Nicotinamide adenine dinucleotide - reduced -> CDP-4-dehydro-3,6-dideoxy-D-glucose + H2O + Nicotinamide adenine dinucleotide  (cytoplasm)
   Genes: G_SCO0103 [SCO0103]
   KEGG R03391; MetaNetX MNXR108139

4. CDP-4-dehydro-6-deoxyglucose reductase (NADPH), EC 1.17.1.1
   CDP-4-dehydro-6-deoxy-D-glucose + H+ + Nicotinamide adenine dinucleotide phosphate - reduced -> CDP-4-dehydro-3,6-dideoxy-D-glucose + H2O + Nicotinamide adenine dinucleotide phosphate  (cytoplasm)
   Genes: G_SCO0103 [SCO0103]
   Rhea 19659, 19655; KEGG R03392; MetaNetX MNXR108140

5. CTP:N-glycoloylneuraminate cytidylyltransferase, EC 2.7.7.43
   N-glycolylneuraminate + CTP <-> CMP-N-glycoloyl-beta-neuraminate + Diphosphate  (cytoplasm)
   Genes: G_SCO4880 [SCO4880]
   KEGG R04215; MetaNetX MNXR108739

6. diacetylchitobiose hydrolase, EC 3.2.1.52
   N,N'-diacetylchitobiose + H2O -> 2 N-Acetyl-D-glucosamine  (cytoplasm)
   Genes: SCO0534 or nagA [SCO2758] or SCO2786 or SCE59.02c [SCO2943] or SCO4860 or SCO5235 or SCO6032
   KEGG R00022; MetaNetX MNXR95628

Subsystem: Amino sugar and nucleotide sugar metabolism